MKNK2
Type: protein
Organism: Homo sapiens
Identifier: Q9HBH9
Protein name: MAP kinase-interacting serine/threonine-protein kinase 2

Curated causal relations that act on it:
1. ERK1/2 (protein family: MAPK3, MAPK1) up-regulates MKNK2 by phosphorylation.
  Evidence (PMID 9155017; Homo sapiens; inferred from 70% family members): Erk and p38 phosphorylate mnk1 and mnk2, which stimulates their in vitro kinase activity.
2. Gbeta (protein family: GNB5, GNB3, GNB1, GNB2, GNB4) up-regulates MKNK2 by phosphorylation.
  Evidence (PMID 9155017; Homo sapiens; inferred from 70% family members): Erk and p38 phosphorylate mnk1 and mnk2, which stimulates their in vitro kinase activity.
3. MAPK1 (Mitogen-activated protein kinase 1) up-regulates MKNK2 by phosphorylation.
  Evidence (PMID 9155017; Homo sapiens): We have identified a new subfamily of murine serine/threonine kinases, whose members, map kinase-interacting kinase 1 (mnk1) and mnk2, bind tightly to the growth factor-regulated map kinases, erk1 and erk2erk and p38 phosphorylate mnk1 and mnk2, which stimulates their in vitro kinase activity
4. MAPK14 (Mitogen-activated protein kinase 14) up-regulates MKNK2 by phosphorylation.
  Evidence (PMID 9155017; Homo sapiens): Erk and p38 phosphorylate mnk1 and mnk2, which stimulates their in vitro kinase activity
5. MAPK3 (Mitogen-activated protein kinase 3) up-regulates MKNK2 by phosphorylation.
  Evidence (PMID 9155017; Homo sapiens): Erk and p38 phosphorylate mnk1 and mnk2, which stimulates their in vitro kinase activity.
6. Tomivosertib (chemical) down-regulates the activity of MKNK2 by chemical inhibition.
  Evidence (PMID 29526098; Homo sapiens): Compound 23 (eFT508), an exquisitely selective, potent dual MNK1/2 inhibitor, was designed to assess the potential for control of oncogene signaling at the level of mRNA translation.
7. MTOR (Serine/threonine-protein kinase mTOR) down-regulates the activity of MKNK2 by phosphorylation at Ser74 (KRGRATDsFSGRFED).
  Evidence (PMID 32170339; Homo sapiens, HEK-293 cell): MTOR phosphorylates MNK2a on Ser74. Here, we show that mTORC1, a key regulator of mRNA translation and oncogenesis, directly phosphorylates MNK2 on Ser74. This suppresses MNK2 activity and impairs binding of MNK2 to eIF4G.